MNXR130927: sterol esterase

Reaction: hexadecanoate + 2 H(+) + 4-nitrophenol = p-nitrophenyl palmitate + H2O
Mass and charge balanced.
Compounds:
- hexadecanoate (MNXM108; chebi:7896), C16H31O2, charge -1, SMILES CCCCCCCCCCCCCCCC(=O)[O-]
- H(+) (MNXM1; mnx:PROTON), H, charge 1, SMILES [H+]
- 4-nitrophenol (MNXM526; chebi:57917), C6H4NO3, charge -1, SMILES O=[N+]([O-])C1=CC=C([O-])C=C1
- p-nitrophenyl palmitate (MNXM18356; chebi:85645), C22H35NO4, charge 0, SMILES CCCCCCCCCCCCCCCC(=O)OC1=CC=C([N+](=O)[O-])C=C1
- H2O (WATER; mnx:WATER), H2O, charge 0, SMILES [H]O[H]
EC numbers: 3.1.1.13 (sterol esterase); 3.1.1.2 (arylesterase); 3.1.1.3 (triacylglycerol lipase)

The same reaction in each source database:
- MetaCyc RXN-20739: 4-nitrophenyl palmitate + H2O => 4-nitrophenol + palmitate + 2 H+
- SABIO-RK 11932: H2O + p-Nitrophenyl palmitate = Palmitate + p-Nitrophenol
